Organism: Arabidopsis thaliana
Source: PlantGSEA

Genes (79):
BPM1, EOL1, LRB1, AT1G21780, AT2G05330, BPM4, AT2G24240, BT5, AT3G09030, BOP1, AT4G04090, AT1G50280, ARIA, NPY3, AT1G63850, AT3G50780, AT3G29740, BPM3, AT2G30600, BT1, AT5G17580, RPT2, AT5G03250, AT4G26120, FIP2,
AT3G26490, AT5G48800, NPY5, EOL2, AT3G50840, AT3G56230, AT3G49970, AT5G48130, AT5G67385, AT1G01640, BT4, AT4G30940, NPY2, AT1G55760, POB1, NPR4, AT2G40450, AT3G22104, DOT3, AT5G13600, AT5G41330, LRB3, NPR3, AT5G60050, AT3G05675,
NPR1, ENP, ETO1, ABAP1, AT1G04390, AT1G03010, AT1G30440, AT5G66560, AT3G08570, BOP2, BPM5, BPM2, NPY4, NPH3, AT3G49900, AT5G47800, AT3G19850, AT3G44820, AT3G08660, BPM6, BT2, AT3G03510, AT2G40440, AT4G08455, AT5G48510,
SETH6, AT2G04740, AT1G67900, BT3

Gene set: E3_BTB-CONTAINING_FAMILY
E3 - BTB-containing family
Collection: other
